GLG1 (Homo sapiens): relations recorded in Comparative Toxicogenomics Database
This database curates links between chemicals and genes. Its gene-to-gene pairs are inferred by rule, often only because both genes are linked to the same chemical, so the cited papers may not show a direct effect.

GLG1 is affected by 4,4'-sulfonyldiphenol [PMID 34186270]; Aflatoxin B2 alpha [PMID 30157460]; Bisphenol B [PMID 34186270]; CGP 52608 [PMID 28238834]; Copper [PMID 24690739]; Delta(9)-tetrahydrocannabinol [PMID 16597638]; Lactic Acid [PMID 30851411]; N(alpha)-methyl-L-tryptophan [PMID 31054353]; Selenium [PMID 19244175]; Vitamin E [PMID 19244175]; acrolein [PMID 32699268]; acrylamide [PMID 32763439]; alpha-pinene [PMID 32699268]; aristolochic acid A [PMID 33212167]; benzo[a]pyrene [PMID 30157460]; bisphenol A [PMID 29275510, 33670352, 34186270]; bisphenol F [PMID 34186270]; butanal [PMID 26079696]; cadmium dichloride [PMID 20883709, 24527689, 26472689]; chloropicrin [PMID 26352163]; cyclosporin A [PMID 27989131]; disodium selenite [PMID 18175754]; disulfiram [PMID 24690739]; doxorubicin [PMID 29803840]; ivermectin [PMID 32959892].
GLG1 is affected by menadione [PMID 20044591]; ozone [PMID 32699268, 35430440]; perfluorooctanoic acid [PMID 26879310, 34958885]; potassium dichromate [PMID 23718831]; succimer [PMID 26378955]; tert-butyl hydroperoxide [PMID 15336504]; testosterone enanthate [PMID 17440010]; valproic acid [PMID 29501571]; volatile organic compound [PMID 32699268]; vorinostat [PMID 27188386]; zoledronic acid [PMID 20977926].
GLG1 is in a complex with RORA.